Reaction: Formycin B <-> Formycin B (SABIO-RK)

Sus scrofa: enzyme. Source: High-affinity, equilibrative nucleoside transporter of pig kidney cell line (PK-15) (PMID 1379470).
  Formycin B => Formycin B; tissue PK-15 cell; 25 °C; Km(Formycin B) 0.000317 ± 0.00015 M, Vmax 1.08e-06 ± 2.3e-07 M s^-1